Reaction: cis-39-C58oyl-ACP (MNXM11003) + AMP (MNXM728294) = cis-39-C58oyl-AMP (MNXM11004) + ACP (MNXM740696)
Not balanced or not checked.

The same reaction in each source database:
- ModelSEED: AMP + 2 H+ + cis-39-C58oyl-ACP = ACP + cis-39-C58oyl-AMP

Names: Fatty-Acid-Ligase-AMP--mycolic-acid; FAMPL10

Source identifiers: ModelSEED rxn13463
MetaNetX MNXR137506
